Caption: . Amino acid signalling through cytosolic arginine sensor for mechanistic target of rapamycin complex 1 (mTORC1) subunits (CASTORs), SESTRINS, and solute carrier family 38 member 9 (SLC38A9) to regulate mTORC1 activity. In particular, binding with CASTOR1 (an arginine sensor) is required for arginine to activate the mTORC1 pathway. GATOR1/2: GTPase-activating proteins toward RAGS subcomplex 1/2; RHEB: Ras homolog enriched in brain; LAT1: linker for activation of T-cells.
Paper: Seeking mTORC1 Inhibitors Through Molecular Dynamics Simulation of Arginine Analogs Inhibiting CASTOR1. LIANG SUN, et al. Cancer Genomics Proteomics. 2019 Nov-Dec;16(6):465-479. PMC6885358, F1
Pathway figure: Seeking mTORC1 Inhibitors Through Molecular Dynamics Simulation of Arginine Analogs Inhibiting CASTOR1
